Dimethylallyl diphosphate biosynthesis in Ehrlichia ruminantium (strain Gardel)

Class: Isoprenoid biosynthesis

Sub-pathway: dimethylallyl diphosphate from (2E)-4-hydroxy-3-methylbutenyl diphosphate
Step 1 of 1: 4-hydroxy-3-methylbut-2-enyl diphosphate reductase, gene ispH (ERGA_CDS_05330), UniProt Q5FFL5, EC 1.17.7.4
  isopentenyl diphosphate + 2 oxidized [2Fe-2S]-[ferredoxin] + H2O = (2E)-4-hydroxy-3-methylbut-2-enyl diphosphate + 2 reduced [2Fe-2S]-[ferredoxin] + 2 H(+) [RHEA:24488]
  dimethylallyl diphosphate + 2 oxidized [2Fe-2S]-[ferredoxin] + H2O = (2E)-4-hydroxy-3-methylbut-2-enyl diphosphate + 2 reduced [2Fe-2S]-[ferredoxin] + 2 H(+) [RHEA:24825]
  Cofactors: [4Fe-4S] cluster
  Evidence for the pathway: by sequence model
